LMO4: pathway-derived functional interactions
Reactome functional interaction network. Organism: Homo sapiens.

- LMO4 acts on [activation, same complex, shared input] SOCS3.
- LMO4 acts on [activation] FOXO1, GAB1, GAB2, GRB2, MAP2K6, MITF, PIAS1, PIAS3, SOS1, VAV1.
- LMO4 inhibits (-) [inhibition] PRKCD.
- LMO4 is functionally linked, without direction, to [activation, inhibition] PTPN11, STAT1, STAT3.
- LMO4 is functionally linked, without direction, to [same complex, same reaction, shared input] IL6, IL6R.
- LMO4 is functionally linked, without direction, to [same complex, same reaction] IL6ST, JAK1.
- LMO4 is functionally linked, without direction, to [same complex, shared input] ESR1, HCK, HDAC1, MTA1.
- LMO4 is functionally linked, without direction, to [same complex] JAK2, TYK2.
- LMO4 is inhibited by (-) [inhibition] PTPRE.